bioWAFDBI-ytbQ
Bacillus subtilis 168, DBTBS 4.1

Genes
Genes Synonyms Direction Genome position Function COG ID
bioW
- 3094679..3095455 COG1424H
bioA
- 3093343..3094689 COG0161H
bioF
- 3092184..3093353 COG0156H
bioD
- 3091492..3092187 COG0132H
bioB
- 3090482..3091489 COG0502H
bioI
- 3089226..3090413 COG2124Q
ytbQ
- 3088388..3089149 COG0451MG

Operon evidence: Northern blotting (7.0 kb transcript found by Bower et al.; 7.2 kb transcript found by Perkins et al.).
Reference: Bower S, et al. (1996), Perkins JB, et al. (1996), Genbank AF008220
Comments: The readthrough terminator downstream of bioB leads to a 5.0 kb (as measured by Bower et al.) / 5.1 kb (as measured by Perkins et al.) bioWAFDB transcript. Readthrough termination was confirmed by Perkins et al. by deleting the stem-loop structure downstream of bioB. Perkins et al. also found a monocistronic bioW transcript of 0.8 kb, which may be an RNA degradation product.

Promoters

Binding factor Regulation Location Absolute position Binding seq.(cis-element) Experimental evidence
BirA Negative ND 3095505..3095544 CTAATTGTTAACCTTTGAATATAATTGGTTAACAATTTAG Bower S, et al. (1996): DB
Perkins JB, et al. (1996): DB NB

Terminator

Terminator sequence Absolute position Position from stop codon Free energy [kcal/mol] Downstream of
GAACGGAGCATAATCATTTTCTAAGATTATGCTCTTTTTCTTTTGTTAT
     >>>>>>>>>>         <<<<<<<<<<
3088367..3088395
-7..21
-14.9
ytbQ
AAAAGCAATCGGTATGATGTCGATTGTTTTTATTTTTGAAC
     >>>>>>>>     <<<<<<<<
3090446..3090466
16..36
-7.1
bioB
